Reaction: ATP + Arg-Pro-Arg-Thr-Ser-Ser-Val <-> ADP + Arg-Pro-Arg-Thr-Ser-Ser-phosphate-Val (SABIO-RK)

Homo sapiens: non-specific serine/threonine protein kinase (EC 2.7.11.1).
  - Arg-Pro-Arg-Thr-Ser-Ser-Val + ATP => Arg-Pro-Arg-Thr-Ser-Ser-phosphate-Val + ADP; rate law Michaelis-Menten; recombinant; pH 7.5, 30 °C; concentration(unknown compound) 3.333e-09 M s^-1, Km(Arg-Pro-Arg-Thr-Ser-Ser-Val) 2.1e-05 M, Vmax 5e-06 mol s^-1 g^-1, concentration(Arg-Pro-Arg-Thr-Ser-Ser-Val) 0 to 3e-05 M, concentration(ATP) 0.0001 M